Organism: Paenibacillus sp. JDR-2
Source: RegPrecise 3
Regulator type: Transcription factor
Regulation mode: repressor
Size: 5 genes in 4 operons
Method: comparative genomics reconstruction; positions are relative to the first gene's start codon

Regulated operons:
- ribB. Site: AGTTACTATTAGTAACG at -183 (score 4.7). Genes: ribB (Pjdr2_1365): GTP cyclohydrolase II( EC 3.5.4.25 ).
- azoR1. Site: AGTTACAAAAAGTTACT at -47 (score 5.1). Genes: azoR1 (Pjdr2_4953): FMN-dependent NADH-azoreductase.
- catE-ytkL. Site: ATTTACAAAAAGTAACT at -37 (score 5). Genes: catE (Pjdr2_2046): Catechol-2,3-dioxygenase subunit; ytkL (Pjdr2_2045): Metal-dependent hydrolase.
- yodB. Site: ACTTACTTTAGTCAAGT at -134 (score 4.2). Genes: yodB (Pjdr2_4807): Transcriptional regulator of oxidative stress, HxlR family.

Regulon: YodB/CatR regulon
Biological process: Oxidative stress response
Effector: Diamide; Quinone
Regulator family: HxlR
Regulator locus tag: Pjdr2_1364, Pjdr2_4807
Regulog: YodB/CatR - Bacillales
